Regulon: PA2299 regulon
Organism: Pseudomonas entomophila L48
Source: RegPrecise 3
Regulator type: Transcription factor
Size: 5 genes in 1 operons
Method: comparative genomics reconstruction; positions are relative to the first gene's start codon
Biological process: Alkanesulfonates utilization
Regulator family: GntR/Others
Regulator locus tag: PSEEN0174
Regulog: PA2299 - Pseudomonadaceae

Regulated operons:
Operon PA2299-PA2298-PA2297-PA2293-PA2292
  Site: ACTTGTTATAACAAGT at -37 (score 6.4)
  PA2299 (PSEEN0174): Putative alkanesulfonate metabolism utilization regulator, GntR family
  PA2298 (PSEEN0175): Putative reductase (alkanesulfonate metabolism)
  PA2297 (PSEEN0176): Probable ferredoxin
  PA2293 (PSEEN0177): FOG: HEAT repeat protein
  PA2292 (PSEEN0178): hypothetical protein
